MRS6, Mrs6p (Saccharomyces cerevisiae S288c)

Lipid-related gene in the LIPID MAPS Proteome Database (LMP007246). Gene ID 854552. UniProt P32864.

Synonyms: MSI4
Function: Substrate-binding subunit (component A) of the Rab geranylgeranyltransferase (GGTase) complex. Binds unprenylated Rab proteins and presents the substrate peptide to the catalytic component B. The component A is thought to be regenerated by transferring its prenylated Rab back to the donor membrane.
Similarity: Belongs to the Rab GDI family
Similarity: Belongs to the Rab GDI family. {ECO:0000305}.
GO function: GTPase activator activity (IEA); Rab GTPase binding (IMP)
GO process: activation of Rab GTPase activity (IMP); ER to Golgi vesicle-mediated transport (IMP); protein geranylgeranylation (IMP); protein targeting to membrane (IMP)
GO component: cytoplasm (IDA); membrane (IDA); Rab-protein geranylgeranyltransferase complex (IDA)
Domains: GDP_dissociation_inhibitor; Rab_geranylTrfase_A_fun; Yeast_Mrs6p